dendrophenol
Homo sapiens, Comparative Toxicogenomics Database, MeSH C071845

Dendrophenol results in increased expression of protein:
- BAX, PTEN, TP53 (PMID 32229109)

Dendrophenol results in decreased expression of protein:
- BCL2, SOD2 (PMID 32229109)

Dendrophenol results in increased activity of protein:
- CASP3 (PMID 32229109)

Dendrophenol results in increased expression of protein modified form:
- CASP9 (PMID 32229109)

Effects on cell and tissue processes:
- dendrophenol results in increased glutathione metabolic process, in Skin, Epithelial Cells, Cell Line, Tumor (PMID 32229109)
- [dendrophenol results in increased glutathione metabolic process] which results in decreased abundance of Glutathione, in Skin, Epithelial Cells, Cell Line, Tumor (PMID 32229109)
- dendrophenol results in increased negative regulation of cell population proliferation, in Skin, Epithelial Cells, Cell Line, Tumor (PMID 32229109)
- Acetylcysteine inhibits the reaction [dendrophenol results in increased positive regulation of apoptotic process], in Skin, Epithelial Cells, Cell Line, Tumor (PMID 32229109)
- dendrophenol results in increased positive regulation of apoptotic process, in Skin, Epithelial Cells, Cell Line, Tumor (PMID 32229109)
- Acetylcysteine inhibits the reaction [dendrophenol results in increased positive regulation of DNA catabolic process], in Skin, Epithelial Cells, Cell Line, Tumor (PMID 32229109)
- dendrophenol results in increased positive regulation of DNA catabolic process, in Skin, Epithelial Cells, Cell Line, Tumor (PMID 32229109)
- dendrophenol results in increased positive regulation of necrotic cell death, in Skin, Epithelial Cells, Cell Line, Tumor (PMID 32229109)
- dendrophenol results in increased positive regulation of reactive oxygen species biosynthetic process, in Skin, Epithelial Cells, Cell Line, Tumor (PMID 32229109)
